Organism: Arabidopsis thaliana
Source: AraCyc PMN 17

Steps:
1. L-cysteine + hydrogen cyanide => hydrogen sulfide + 3-cyano-L-alanine + H+ (EC 4.4.1.9)
   enzyme: L-3-cyanoalanine synthase, encoded by AT3G61440; evidence: PMID 10889265. Note: The cDNA encoding the β-cyanolanine synthase (CAS) involved in the degradation of cyanide was identified and partially characterized in Arabidopsis thaliana. The molecular function was confirmed by recombinant expression of the gene in E. coli and by the specific inhibition of the enzyme using CAS-raised antibodies [PMID 10889265].
   enzyme: L-3-cyanoalanine synthase, encoded by AT3G04940, AT5G28020
2. H+ + 2 H2O + 3-cyano-L-alanine => ammonium + L-aspartate (EC 3.5.5.4)
   enzyme: 3-cyano-L-alanine nitrilase, encoded by NIT4 (AT5G22300)
3. H+ + H2O + 3-cyano-L-alanine => L-asparagine (EC 4.2.1.65)
   enzyme: 3-cyanoalanine hydratase, encoded by NIT4 (AT5G22300)
   follows step 1

Genes (4): CYSC1, CYSD1, CYSD2, NIT4

The pathway described above is: cyanide detoxification I

Identifier: ASPSYNII-PWY
Pathway class: Cyanide Detoxification
Linked pathways: hydrogen cyanide -> cyanide degradation
References: PMID 16786295, 11060302, 10889265, 16593463, 3073064, 12422245, 18448476, 21075959, 4798760

Summary:
Supporting evidence for this pathway in Arabidopsis thaliana col: Enzyme(s) that catalyzes one or more of the key reactions in this pathway were predicted in Arabidopsis thaliana col. Summary from MetaCyc: Ethylene is an important plant hormone that regulates growth and development. It is well-known as a fruit-ripening hormone and is biologically active in trace amounts. Ethylene also plays a general role as a growth inhibitor in promoting leaf and flower senescence and abscission. Hydrogen cyanide is formed in plants in stoichiometrically equal amounts to ethylene as a byproduct of ethylene biosynthesis (see ethene biosynthesis I (plants)) [PMID 16593463]. Cyanide is toxic to all living cells and requires rapid detoxification in the plant tissues [PMID 3073064] [PMID 12422245]. Furthermore, as a defense mechanism, cyanide is also released from cyanogenic glucosides, i.e. cyanogenesis, by cyanogenic plants (see for example taxiphyllin bioactivation, vicianin bioactivation). Cyanide is detoxified to 3-cyano-L-alanine, a non-protein amino acid which is wide-spread in higher plants and is neurotoxic to many animals. In most plants, 3-cyano-L-alanine can be further metabolized to L-asparagine and L-aspartate (this pathway) [PMID 11060302]. There is also evidence that hydrogen cyanide plays a regulatory (maybe signaling) function in physiological processes (, e.g. seed germination ( [PMID 18448476] ), nitrate assimilation () or in plant responses to stress and other environmental factors ( [PMID 21075959]). Since the early 1960s, studies have shown that C-14 labeled hydrocyanic acid can be incorporated to L-asparagine in the seedlings of an array of plants, including sorghum, barley, pea, flax, and soybean [PMID 4798760]. Enzymes that catalyze the two sequential reactions, β-cyanoalanine synthase and β-cyanoalanine hydrolase have been isolated and their enzyme activities have been confirmed in Arabidopsis and other higher plants [PMID 4627358, 11060302, 1055433, 10845460, 10889265, 16786295]. A temporal and spatial association exists between ethylene synthesis and cyanide detoxifying activity (this pathway) indicating a semi-quantitative relationship between ACC oxidase and β-cyanoalanine synthase, the two key enzymes of the respective pathways [PMID 3073064].
